Idiopathic pulmonary arterial hypertension
Organism: Homo sapiens
Source: DisGeNet, disease

Members (20):
- ACVRL1, AQP1, ATP13A3, BMPR1B, BMPR2, CAV1, CBLN2, EIF2AK4, ENG, GDF2, HDAC1, HDAC4, HDAC5, KCNA5, KCNK3, SMAD1, SMAD4, SMAD9, SOX17, TBX4